MNXR207146: reaction in the MetaNetX namespace

Reaction: (24E)-3alpha,7alpha-dihydroxy-5beta-cholest-24-en-26-oyl-CoA [side 1] = (24E)-3alpha,7alpha-dihydroxy-5beta-cholest-24-en-26-oyl-CoA [side 2]
Mass and charge balanced. Transport between compartments.
Compounds:
- (24E)-3alpha,7alpha-dihydroxy-5beta-cholest-24-en-26-oyl-CoA (MNXM1104117; chebi:87700), C48H74N7O19P3S, charge -4, SMILES C/C(=C\CC[C@@H](C)[C@H]1CC[C@H]2[C@@H]3[C@H](O)C[C@@H]4C[C@H](O)CC[C@]4(C)[C@H]3CC[C@]12C)C(=O)SCCNC(=O)CCNC(=O)[C@H](O)C(C)(C)COP(=O)([O-])OP(=O)([O-])OC[C@H]1O[C@@H](N2C=NC3=C2N=CN=C3N)[C@H](O)[C@@H]1OP(=O)([O-])[O-]

The same reaction in each source database:
- VMH r1021: 3alpha,7alpha-Dihydroxy-5beta-cholest-24-enoyl-CoA [mitochondrion] => 3alpha,7alpha-Dihydroxy-5beta-cholest-24-enoyl-CoA [cytosol]
